Organism: Haemophilus ducreyi (strain 35000HP / ATCC 700724)

Sub-pathway: protein N(6)-(lipoyl)lysine from octanoyl-[acyl-carrier-protein]
Step 1 of 2: Octanoyltransferase, gene lipB (HD_2013), UniProt Q7VKB0, EC 2.3.1.181
  octanoyl-[ACP] + L-lysyl-[protein] = N(6)-octanoyl-L-lysyl-[protein] + holo-[ACP] + H(+) [RHEA:17665]
  Location: Cytoplasm
  Evidence for the pathway: by sequence model
Step 2 of 2: Lipoyl synthase, gene lipA (HD_2012), UniProt Q7VKB1, EC 2.8.1.8
  [[Fe-S] cluster scaffold protein carrying a second [4Fe-4S](2+) cluster] + N(6)-octanoyl-L-lysyl-[protein] + 2 oxidized [2Fe-2S]-[ferredoxin] + 2 S-adenosyl-L-methionine + 4 H(+) = [[Fe-S] cluster scaffold protein] + N(6)-[(R)-dihydrolipoyl]-L-lysyl-[protein] + 4 Fe(3+) + 2 hydrogen sulfide + 2 5'-deoxyadenosine + 2 L-methionine + 2 reduced [2Fe-2S]-[ferredoxin] [RHEA:16585]
  Cofactors: [4Fe-4S] cluster
  Location: Cytoplasm
  Evidence for the pathway: by sequence model

Pathway: protein lipoylation via endogenous pathway (protein modification) in Haemophilus ducreyi (strain 35000HP / ATCC 700724).
